# GABA-A receptor, alpha3-beta3-gamma2
Organism: Homo sapiens
Complex Portal accession: CPX-2166
Also called: GABA-A receptor alpha3-beta3-gamma2; GABA-A (a3-b3-g2) receptor; Gamma-aminobutyric acid (GABA-A) receptor; GABRA3-GABRB3-GABRG2 receptor
Assembly: Heteropentamer

Ligand-gated chloride channel which acts as the main driver of fast inhibitory neurotransmission in the nervous system. GABA (CHEBI:16865), the major inhibitory neurotransmitter in the vertebrate brain, mediates neuronal inhibition by binding to the GABA/benzodiazepine receptor and opening a chloride ion-selective pore. GABA-A receptors assemble in specific combinations of receptor subunits from a pool of nineteen in a cell-type specific manner, giving rise to receptors with distinct distributions and functions in both physiological and disease states. Their many allosteric sites, which bind compounds with anticonvulsant, anti-anxiety, analgesic, sedative and anaesthetic properties make GABA-A receptors attractive drug targets.The alpha3-beta3-gamma2 receptor is implicated in mediating the anxiolytic and muscle relaxant activities of diazepam, in anticonvulsant action and in the antiabsence effects of clonazepam.

Properties: Receptor components comprise an extracellular domain (ECD) rich in beta-sheets, a transmembrane domain (TMD) consisting of four alpha helices, and two intracellular, unstructured loops; a short M1-2 and a longer M3-4 loop, connecting the alpha-helices. The ECDs harbor the sites for the natural agonist GABA and drugs, such as benzodiazepines, while the TMD hosts the binding site for allosteric modulators such as endogenous neurosteroids. Probable stoichiometry: 2xalpha3 - 2xbeta3 - 1xgamma2. The identity of the beta chain is not entirely clear, it may in fact be beta2. The gamma2 subunit carries the benzodiazepine binding site.

Gene Ontology: GABA-A receptor complex (GO:1902711); chloride channel activity (GO:0005254); GABA-A receptor activity (GO:0004890); benzodiazepine receptor activity (GO:0008503); gamma-aminobutyric acid signaling pathway (GO:0007214)

Components:
1. GABRG2 (Gamma-aminobutyric acid receptor subunit gamma-2, UniProt P18507), 1 copy
2. GABRB3 (Gamma-aminobutyric acid receptor subunit beta-3, UniProt P28472), 2 copies
3. GABRA3 (Gamma-aminobutyric acid receptor subunit alpha-3, UniProt P34903), 2 copies

Ligands: Gamma-aminobutyric acid (CHEBI:16865); Benzodiazepines (CHEBI:22720)
Disease: Childhood absence epilepsy (CAE) [MONDO:0010826]: a familial partial pediatric epilepsy syndrome usually occurring in children between the ages of 4 and 10 years. CAE is characterized by frequent (multiple per day) absence seizures associated with an increased rates of adverse behavioral, psychiatric, language, and cognitive comorbidities.; Generalized epilepsy with febrile seizures-plus (GEFS+) [MONDO:0018214]: a familial epilepsy syndrome in which family members display a seizure disorder from the GEFS+ spectrum which ranges from simple febrile seizures to the more severe phenotype of myoclonic-astatic epilepsy or Dravet syndrome.
Rhea reactions: RHEA:29823
ChEMBL targets: CHEMBL2094120
Evidence: biological system reconstruction evidence based on paralogy evidence used in manual assertion (ECO:0005546)
References: PMID 18790874, PMID 34417930, PMID 20038526